SahR regulon
Oceanicaulis alexandrii HTCC2633, RegPrecise 3

Biological process: Methionine metabolism
Effector: S-adenosylhomocysteine
Regulator family: ArsR
Regulator locus tag: OA2633_07429
Regulog: SahR - Rhodobacterales
Regulator type: Transcription factor
Regulation mode: repressor
Size: 7 genes in 3 operons
Method: comparative genomics reconstruction; positions are relative to the first gene's start codon

Regulated operons:
Operon metF-metH2-metH
  Site: GCATAAAGATATCTTTATGT at -18 (score 6.6)
  metF (OA2633_05526): 5,10-methylenetetrahydrofolate reductase (EC 1.5.1.20)
  metH2 (OA2633_05521): Betaine--homocysteine S-methyltransferase (EC 2.1.1.5)
  metH (OA2633_05516): 5-methyltetrahydrofolate--homocysteine methyltransferase (EC 2.1.1.13)
Operon metK
  Site: ATATAAAGATCGCTTTATAT at -18 (score 6.1)
  metK (OA2633_10239): S-adenosylmethionine synthetase (EC 2.5.1.6)
Operon hom-metX2-metB
  Site: ATATAAAGATATCCTTATAT at -202 (score 6.6)
  hom (OA2633_08279): Homoserine dehydrogenase (EC 1.1.1.3)
  metX2 (OA2633_08274): Homoserine O-acetyltransferase (EC 2.3.1.31)
  metB (OA2633_08269): Cystathionine gamma-synthase (EC 2.5.1.48)
